Relations of Homo sapiens TFAMP1 in Comparative Toxicogenomics Database, through Pathway Commons

TFAMP1 is affected by 2,3,7,8-tetrachlorodibenzodioxine [PMID 29704546]; Arsenic [PMID 25304211]; CH-223191 [PMID 29704546].